Causal activity model. Organism: Mus musculus.

1. activity of Abcg2 [mutant phenotype: PMID 20829509]
   is causally upstream of or within response to wounding [mutant phenotype: PMID 20829509]
2. activity of Abcg2 [mutant phenotype: PMID 20829509]
   is causally upstream of or within response to decreased oxygen levels [mutant phenotype: PMID 20829509]
3. activity of Abcg2 [mutant phenotype: PMID 20829509]
   is causally upstream of or within determination of adult lifespan [mutant phenotype: PMID 20829509]
4. activity of Abcg2 [mutant phenotype: PMID 20829509]
   is causally upstream of or within step 5 (tissue remodeling) [mutant phenotype: PMID 20829509]
5. tissue remodeling
   occurs in: heart ventricle [PMID 20829509]
6. activity of Abcg2 [mutant phenotype: PMID 20829509]
   is causally upstream of or within step 7 (tissue remodeling) [mutant phenotype: PMID 20829509]
7. tissue remodeling
   occurs in: heart ventricle [PMID 20829509]
8. activity of Abcg2 [mutant phenotype: PMID 20829509]
   is causally upstream of or within heart capillary growth [mutant phenotype: PMID 20829509]
9. activity of Abcg2 [mutant phenotype: PMID 20829509]
   is causally upstream of or within myofibroblast differentiation [mutant phenotype: PMID 20829509]
10. activity of Abcg2 [mutant phenotype: PMID 20829509]
   is causally upstream of or within step 11 (macrophage differentiation) [mutant phenotype: PMID 20829509]
11. macrophage differentiation
   occurs in: heart [PMID 20829509]
12. activity of Abcg2 [mutant phenotype: PMID 20829509]
   is causally upstream of or within step 13 (macrophage differentiation) [mutant phenotype: PMID 20829509]
13. macrophage differentiation
   occurs in: heart [PMID 20829509]
14. activity of Abcg2 [mutant phenotype: PMID 20829509]
   is causally upstream of or within endothelial cell apoptotic process [mutant phenotype: PMID 20829509]
15. activity of Abcg2 [mutant phenotype: PMID 20829509]
   is causally upstream of or within endothelial cell migration [mutant phenotype: PMID 20829509]
16. activity of Abcg2 [mutant phenotype: PMID 20829509]
   is causally upstream of or within tube formation [mutant phenotype: PMID 20829509]
17. activity of Abcg2 [mutant phenotype: PMID 20829509]
   is causally upstream of or within transmembrane transport [mutant phenotype: PMID 20829509]
18. activity of Abcg2 [mutant phenotype: PMID 20829509]
   is causally upstream of or within heme biosynthetic process [mutant phenotype: PMID 20829509]

Gene products: Abcg2

Model: Abcg2 mouse PMID:20829509